phosphoribosylformiminoaicar-phosphate (cpd02979) in ModelSEED biochemistry

formula C15H21N5O15P2, charge -4, mass 575.0; SMILES NC(=O)c1ncn([C@@H]2O[C@H](COP(=O)([O-])[O-])[C@@H](O)[C@H]2O)c1N=CN[C@@H]1O[C@H](COP(=O)([O-])[O-])[C@@H](O)[C@H]1O; InChIKey QOUSHGMTBIIAHR-KEOHHSTQSA-J

Synonyms: 1-(5-O-phosphonato-beta-D-ribofuranosyl)-5-[(5-O-phosphonato-beta-D-ribofuranosylamino)methylideneamino]-1H-imidazole-4-carboxamide; 1-(5-Phospho-beta-D-ribosyl)-5-[(5-phospho-beta-D-ribosylamino)methylideneamino]imidazole-4-carboxamide; 1-(5-Phosphoribosyl)-5-[(5- phosphoribosylamino)methylideneamino]imidazole-4-carboxamide; 1-(5-Phosphoribosyl)-5-[(5-phosphoribosylamino)methylideneamino]imidazole-4-carboxamide; 1-(5-phospho-beta-D-ribosyl)-5-[(5-phospho-beta-D-ribosylamino)methylideneamino]imidazole-4-carboxamide; 1-(5-phospho-beta-D-ribosyl)-5-[(5-phospho-beta-D-ribosylamino)methylideneamino]imidazole-4-carboxamide tetraanion; 1-(5-phospho-beta-D-ribosyl)-5-[(5-phosphoribosylamino)methylideneamino]imidazole-4-carboxamide; 1-(5-phosphoribosyl)-5-[(5-phosphoribosylamino)methylideneamino]imidazole-4-carboxamide

KEGG C04896; MetaCyc PHOSPHORIBOSYL-FORMIMINO-AICAR-P; ChEBI 58435; BiGG prfp

Formed in:
- H2O + Phosphoribosyl-AMP <=> phosphoribosylformiminoaicar-phosphate (rxn02835, EC 3.5.4.19)
Consumed in:
- phosphoribosylformiminoaicar-phosphate <=> phosphoribulosylformimino-AICAR-phosphate (rxn03175, EC 5.3.1.16)
- phosphoribosylformiminoaicar-phosphate <=> 5-[(5-phospho-1-deoxy-D-ribulos-1-ylamino)methylideneamino]-1-(5-phospho-D-ribosyl)imidazole-4-carboxamide (rxn12992)